Pathway figure: New chemical probes targeting cholesterylation of Sonic Hedgehog in human cells and zebrafish †Electronic supplementary information (ESI) available: Tables S1–S2; Fig. S1–S9, full experimental details and procedures, 1H/13C NMR spectral data of compounds 1–6. See DOI: 10.1039/c4sc01600a Click here for additional data file.
Paper: New chemical probes targeting cholesterylation of Sonic Hedgehog in human cells and zebrafish †Electronic supplementary information (ESI) available: Tables S1–S2; Fig. S1–S9, full experimental details and procedures, 1H/13C NMR spectral data of compounds 1–6. See DOI: 10.1039/c4sc01600a Click here for additional data file.  . Paulina Ciepla, et al. Chem Sci. 2014 May 1;5(11):4249-4259. PMC4285107, F1
Possible Homo sapiens genes, matched automatically to the figure's text: HHAT, GLI1, SHH

Caption: . Signalling pathway of ShhN. Processing and maturation of Shh precursor in signalling cell, assembly and transport of multimeric complexes of ShhN in the extracellular space, activation of the ShhN receiving cell through binding of ShhN to its receptor Patched; purple structures represent as yet poorly understood components of the ShhN multimeric complexes.
